# GRIK2+GRIK5
Organism: Homo sapiens

Ligands in cell-cell communication lists:
- GLS+SLC17A6: listed by OmniPath ligrecextra; PMID 31776169, 32594024, 24155668
- GLS+SLC17A7: listed by OmniPath ligrecextra; PMID 31776169, 32594024, 24155668
- GLS+SLC17A8: listed by OmniPath ligrecextra; PMID 31776169, 32594024, 24155668
- GLS+SLC1A1: listed by OmniPath ligrecextra; PMID 31776169, 32594024, 24155668
- GLS+SLC1A2: listed by OmniPath ligrecextra; PMID 31776169, 32594024, 24155668
- GLS+SLC1A3: listed by OmniPath ligrecextra; PMID 31776169, 32594024, 24155668
- GLS+SLC1A6: listed by OmniPath ligrecextra; PMID 31776169, 32594024, 24155668
- GLS+SLC1A7: listed by OmniPath ligrecextra; PMID 31776169, 32594024, 24155668
- GLS2+SLC17A6: listed by OmniPath ligrecextra; PMID 31776169, 32594024, 24155668
- GLS2+SLC17A7: listed by OmniPath ligrecextra; PMID 31776169, 32594024, 24155668
- GLS2+SLC17A8: listed by OmniPath ligrecextra; PMID 31776169, 32594024, 24155668
- GLS2+SLC1A1: listed by OmniPath ligrecextra; PMID 31776169, 32594024, 24155668
- GLS2+SLC1A2: listed by OmniPath ligrecextra; PMID 31776169, 32594024, 24155668
- GLS2+SLC1A3: listed by OmniPath ligrecextra; PMID 31776169, 32594024, 24155668
- GLS2+SLC1A6: listed by OmniPath ligrecextra; PMID 31776169, 32594024, 24155668
- GLS2+SLC1A7: listed by OmniPath ligrecextra; PMID 31776169, 32594024, 24155668
- Glutamate (made or released through SLC17A6+GLS): listed by CellPhoneDB v5; Signaling by Glutamate; ligand-receptor
- Glutamate (made or released through SLC17A6+GLS2): listed by CellPhoneDB v5; Signaling by Glutamate; ligand-receptor
- Glutamate (made or released through SLC17A7+GLS): listed by CellPhoneDB v5; Signaling by Glutamate; ligand-receptor
- Glutamate (made or released through SLC17A7+GLS2): listed by CellPhoneDB v5; Signaling by Glutamate; ligand-receptor
- Glutamate (made or released through SLC17A8+GLS): listed by CellPhoneDB v5; Signaling by Glutamate; ligand-receptor
- Glutamate (made or released through SLC17A8+GLS2): listed by CellPhoneDB v5; Signaling by Glutamate; ligand-receptor
- Glutamate (made or released through SLC1A1+GLS): listed by CellPhoneDB v5; Signaling by Glutamate; ligand-receptor
- Glutamate (made or released through SLC1A1+GLS2): listed by CellPhoneDB v5; Signaling by Glutamate; ligand-receptor
- Glutamate (made or released through SLC1A2+GLS): listed by CellPhoneDB v5; Signaling by Glutamate; ligand-receptor
- Glutamate (made or released through SLC1A2+GLS2): listed by CellPhoneDB v5; Signaling by Glutamate; ligand-receptor
- Glutamate (made or released through SLC1A3+GLS): listed by CellPhoneDB v5; Signaling by Glutamate; ligand-receptor
- Glutamate (made or released through SLC1A3+GLS2): listed by CellPhoneDB v5; Signaling by Glutamate; ligand-receptor
- Glutamate (made or released through SLC1A6+GLS): listed by CellPhoneDB v5; Signaling by Glutamate; ligand-receptor
- Glutamate (made or released through SLC1A6+GLS2): listed by CellPhoneDB v5; Signaling by Glutamate; ligand-receptor
- Glutamate (made or released through SLC1A7+GLS): listed by CellPhoneDB v5; Signaling by Glutamate; ligand-receptor
- Glutamate (made or released through SLC1A7+GLS2): listed by CellPhoneDB v5; Signaling by Glutamate; ligand-receptor
- SLC17A6+GLS: listed by CellChatDB v2; Glutamate signalling; non-protein signaling; PMID 24155668, 31776169, 32594024
- SLC17A6+GLS2: listed by CellChatDB v2; Glutamate signalling; non-protein signaling; PMID 24155668, 31776169, 32594024
- SLC17A7+GLS: listed by CellChatDB v2; Glutamate signalling; non-protein signaling; PMID 24155668, 31776169, 32594024
- SLC17A7+GLS2: listed by CellChatDB v2; Glutamate signalling; non-protein signaling; PMID 24155668, 31776169, 32594024
- SLC17A8+GLS: listed by CellChatDB v2; Glutamate signalling; non-protein signaling; PMID 24155668, 31776169, 32594024
- SLC17A8+GLS2: listed by CellChatDB v2; Glutamate signalling; non-protein signaling; PMID 24155668, 31776169, 32594024
- SLC1A1+GLS: listed by CellChatDB v2; Glutamate signalling; non-protein signaling; PMID 24155668, 31776169, 32594024
- SLC1A1+GLS2: listed by CellChatDB v2; Glutamate signalling; non-protein signaling; PMID 24155668, 31776169, 32594024
- SLC1A2+GLS: listed by CellChatDB v2; Glutamate signalling; non-protein signaling; PMID 24155668, 31776169, 32594024
- SLC1A2+GLS2: listed by CellChatDB v2; Glutamate signalling; non-protein signaling; PMID 24155668, 31776169, 32594024
- SLC1A3+GLS: listed by CellChatDB v2; Glutamate signalling; non-protein signaling; PMID 24155668, 31776169, 32594024
- SLC1A3+GLS2: listed by CellChatDB v2; Glutamate signalling; non-protein signaling; PMID 24155668, 31776169, 32594024
- SLC1A6+GLS: listed by CellChatDB v2; Glutamate signalling; non-protein signaling; PMID 24155668, 31776169, 32594024
- SLC1A6+GLS2: listed by CellChatDB v2; Glutamate signalling; non-protein signaling; PMID 24155668, 31776169, 32594024
- SLC1A7+GLS: listed by CellChatDB v2; Glutamate signalling; non-protein signaling; PMID 24155668, 31776169, 32594024
- SLC1A7+GLS2: listed by CellChatDB v2; Glutamate signalling; non-protein signaling; PMID 24155668, 31776169, 32594024